cadherin 15, M-cadherin
KEGG ortholog K06809
Symbol: CDH15, CDH3, CDH14

## Pathways
* Cell adhesion molecules (map04514)
* Cadherin signaling (map04519)

## Diseases
* Autosomal dominant intellectual developmental disorder (H00773)

## Functional classification
* KEGG Orthology (KO) > Brite Hierarchies > Protein families: signaling and cellular processes > Cell adhesion molecules
* Cell adhesion molecules > Cadherins > Major cadherins

## Genes in model organisms
* Homo sapiens (human): CDH15
* Mus musculus (house mouse): Cdh15
* Rattus norvegicus (rat): Cdh15
* Danio rerio (zebrafish): cdh15

## References
* Shibata T et al. Identification of human cadherin-14, a novel neurally specific type II cadherin, by protein interaction cloning. J Biol Chem 272:5236-40 (1997) PMID:9030594
* Potter E et al. The cadherin-catenin system: implications for growth and differentiation of endocrine tissues. Endocr Rev 20:207-39 (1999) doi:10.1210/edrv.20.2.0362
